# CadR-PbrR regulon

Organism: Haemophilus somnus 2336
Source: RegPrecise 3
Regulator type: Transcription factor
Regulation mode: activator
Size: 1 genes in 1 operons
Method: comparative genomics reconstruction; positions are relative to the first gene's start codon

Regulated operons:
- czcD. Site: ACCCTGTAATGACTACGGAGT at -62 (score 5.7). Genes: czcD (HSM_1740): Co/Zn/Cd efflux protein.

Biological process: Lead resistance; Cadmium resistance
Effector: Lead ion, (Pb2+); Cadmium, ion (Cd2+)
Regulator family: MerR
Regulator locus tag: HSM_1741
Regulog: CadR-PbrR - Pasteurellales
